ethyl caproate (cpd22553) in ModelSEED biochemistry

formula C8H16O2, charge 0, mass 144.0; SMILES CCCCCC(=O)OCC; InChIKey SHZIWNPUGXLXDT-UHFFFAOYSA-N

Synonyms: Caproic acid ethyl ester; Ethyl ester of hexanoic acid; Ethyl hexoate; Ethyl n-hexanoat; ethyl hexanoate; hexanoic acid ethyl ester; n-Caproic acid ethyl ester

MetaCyc CPD-10093; ChEBI 86055

Formed in:
- NADPH + O2 + H+ + 3-Octanone => H2O + NADP + ethyl caproate (rxn53776)
- Ethanol + Hexanoyl-CoA <=> CoA + ethyl caproate (rxn55866)